FMO6P (Homo sapiens): relations recorded in Comparative Toxicogenomics Database

FMO6P is affected by benzo[a]pyrene [PMID 27901495]; bisphenol A [PMID 31601247]; fulvestrant [PMID 31601247]; sodium arsenite [PMID 28589171].